Predicted human protein complexes, hu.MAP 2.0, confidence level 2 of 5 (1 is the highest)

Complex 01988: PSME3IP1, FBXL19, PSME3
Complex 01992: MCTS1, DENR
Complex 01993: ASNSD1, RFPL1, RFPL2, RFPL3
Complex 01994: RBM4B, RBM4
Complex 01997: ERLEC1, SEL1L, OS9
Complex 01999: GTF2H2C;GTF2H2C_2, GTF2H4, GTF2H5, GTF2H2, GTF2H1, GTF2H3, ERCC3
Complex 02008: NOVA1, NOVA2
Complex 02012: MYH4, TLE3
Complex 02021: L3MBTL3, SAMD13, SAMD1
Complex 02024: POLR1D, POLR2H, POLR1C
Complex 02027: KHSRP, CRYZ
Complex 02032: CCDC90B, MCUR1
Complex 02039: MED28, CDK8
Complex 02043: JADE2, KAT7, ING5, ING4
Complex 02047: RNASEH2B, RNASEH2A, RNASEH2C, DNAJC7
Complex 02048: ZBTB14, RAD9A, RAD1, HUS1
Complex 02051: SCLT1, KIZ
Complex 02056: IGSF8, CD9
Complex 02060: C17orf75, FAM91A1, WDR11
Complex 02068: IRF2BP1, IRF2BP2, IRF2BPL, VGLL4, TEAD3
Complex 02070: SEC22B, STX18, BNIP1
Complex 02076: EBNA1BP2, BRIX1, FTSJ3, RRP15, RBM28, RBM34, DKC1, RPF2, PUM3, NOP2, NIP7, RRS1
Complex 02085: ATG16L1, ATG5
Complex 02089: GRIPAP1, TCP10L
Complex 02093: SCFD1, STX5
Complex 02094: CBX3, CBX1
Complex 02101: DTYMK, PCMT1, YDJC
Complex 02103: TLL1, TLL2, BMP1
Complex 02107: SART3, TUT1
Complex 02109: PLEKHA5, GINM1
Complex 02113: RABGGTA, RABGGTB, PGBD5, PTAR1, PALM
Complex 02123: KIF16B, MON1B
Complex 02131: SIAH1, SIAH2
Complex 02132: PIP5K1C, PIP5K1A
Complex 02133: PRPF40B, RGS9
Complex 02136: SAFB2, SAFB
Complex 02139: GEMIN5, GEMIN4, DDX20
Complex 02141: PGM2, FAH
Complex 02147: TUBD1, TUBE1, TEDC2
Complex 02149: PPP1R13B, RASSF8, PARD6B, PARD3